Serpentine (cpd06136) in ModelSEED biochemistry

formula C21H20N2O3, charge 0, mass 349.0; SMILES COC(=O)C1=CO[C@@H](C)[C@H]2Cn3ccc4c5ccccc5nc-4c3C[C@H]12; InChIKey WYTGDNHDOZPMIW-VBNZEHGJSA-N

Synonyms: Serpentine (alkaloid); methyl (19alpha)-19-methyl-3,4,5,6,16,17-hexadehydro-18-oxayohimban-4-ium-1-ide-16-carboxylate

KEGG C09241; MetaCyc CPD-19532; ChEBI 142531

Formed in:
- Ajmalicine => 5 H+ + Serpentine (rxn04081)
- O2 + Ajmalicine + Sulfur-Acceptors + reduced [NADPH--hemoprotein reductase] <=> 2 H2O + H+ + Serpentine + Donor-H2 + oxidized [NADPH--hemoprotein reductase] (rxn54416)
- Sulfur-Acceptors + dihydroserpentine <=> 3 H+ + Serpentine + Donor-H2 (rxn54427)